Curated chemical-gene interactions, Comparative Toxicogenomics Database
Organism: Rattus norvegicus

Interactions in context:
- CYP4B1 protein affects the metabolism of the compound (PMID 8248926)
- CYP4B1 protein results in increased susceptibility to the compound (PMID 8248926)

Compound: 4-ipomeanol (MeSH C001470)
